kinesin family member 5 (plus-end-directed kinesin ATPase)
KEGG ortholog K10396
Symbol: KIF5
EC: 5.6.1.3

Pathways:
* Endocytosis (map04144)
* Dopaminergic synapse (map04728)
* Motor proteins (map04814)
* Alzheimer disease (map05010)
* Parkinson disease (map05012)
* Amyotrophic lateral sclerosis (map05014)
* Huntington disease (map05016)
* Prion disease (map05020)
* Pathways of neurodegeneration - multiple diseases (map05022)
* Salmonella infection (map05132)
* Non-small cell lung cancer (map05223)

Diseases:
* Amyotrophic lateral sclerosis (ALS) (H00058)
* Hereditary spastic paraplegia (H00266)
* Complex cortical dysplasia with other brain malformations (H01881)
* Neonatal intractable myoclonus (H02819)

Functional classification:
* KEGG Orthology (KO) > Brite Hierarchies > Protein families: genetic information processing > Membrane trafficking
* KEGG Orthology (KO) > Brite Hierarchies > Protein families: signaling and cellular processes > Cytoskeleton proteins
* KEGG Orthology (KO) > Brite Hierarchies > Protein families: signaling and cellular processes > Exosome
* Enzymes > 5. Isomerases > 5.6  Isomerases altering macromolecular conformation > 5.6.1  Enzymes altering polypeptide conformation or assembly > 5.6.1.3  plus-end-directed kinesin ATPase
* Membrane trafficking > Others > Actin-binding proteins > Others
* Cytoskeleton proteins > Eukaryotic cytoskeleton proteins > Microtubules > Tubulin-binding proteins > Kinesins
* Exosome > Exosomal proteins > Exosomal proteins of haemopoietic cells  (B-cell, T-cell, DC-cell, reticulocyte, and mast cell)

Genes in model organisms:
* Homo sapiens (human): KIF5A, KIF5B, KIF5C
* Mus musculus (house mouse): Kif5a, Kif5b, Kif5c
* Drosophila melanogaster (fruit fly): Khc
* Caenorhabditis elegans (nematode): unc-116
* Saccharomyces cerevisiae (budding yeast): SMY1
* Rattus norvegicus (rat): Kif5b, Kif5c, Kif5a
* Danio rerio (zebrafish): kif5bb, kif5ba, kif5c, kif5aa, kif5ab

Cross-references:
* GO: 0008574

References:
* Niclas J et al. Cloning and localization of a conventional kinesin motor expressed exclusively in neurons. Neuron 12:1059-72 (1994) PMID:7514426
* Xia CH et al. Abnormal neurofilament transport caused by targeted disruption of neuronal kinesin heavy chain KIF5A. J Cell Biol 161:55-66 (2003) doi:10.1083/jcb.200301026
* Tanaka Y et al. Targeted disruption of mouse conventional kinesin heavy chain, kif5B, results in abnormal perinuclear clustering of mitochondria. Cell 93:1147-58 (1998) PMID:9657148
* Nakagawa T et al. Identification and classification of 16 new kinesin superfamily (KIF) proteins in mouse genome. Proc Natl Acad Sci U S A 94:9654-9 (1997) PMID:9275178
